Receptor: Fpr3
Organism: Mus musculus

Ligands in cell-cell communication lists:
Anxa1 (Annexin A1): listed by Baccin 2020, Cain 2020, CellChatDB v2; ANNEXIN signalling; secreted signaling; secreted ligand; curators' verdict: not expressed; PMID 33082511, 15187149
Hebp1 (Heme-binding protein 1): listed by Baccin 2020, Cain 2020; other ligand; curators' verdict: not expressed; PMID 15623572
15-Epi-lipoxin A4: listed by MEBOCOST; metabolite receptor
LXA4 (made or released through Alox12): listed by CellChatDB v2; LXA4 signalling; non-protein signaling; PMID 33082511
LXA4 (made or released through Alox5+Alox5ap+Ltc4s): listed by CellChatDB v2; LXA4 signalling; non-protein signaling; PMID 33082511
Lipoxin A4: listed by MEBOCOST; metabolite receptor